Curated chemical-gene interactions, Comparative Toxicogenomics Database
Organism: Canis lupus familiaris

Interactions in context:
- the compound inhibits the reaction [[Uridine Triphosphate results in increased activity of P2RY2 protein] which results in increased abundance of Arachidonic Acid] (PMID 10604969)
- the compound inhibits the reaction [[Uridine Triphosphate results in increased activity of P2RY2 protein] which results in increased abundance of Cyclic AMP] (PMID 10604969)

Compound: pyridoxal phosphate-6-azophenyl-2',4'-disulfonic acid (MeSH C077792)
